Glycerolipid metabolism in Chlamydomonas reinhardtii (part 2 of 4)
Subsystem of iRC1080, a genome-scale metabolic model of Chlamydomonas reinhardtii. It holds 348 reactions and 49 genes.

95. Acyl-CoA: diacylglycerol acyltransferase (18:1(9Z)) (ACOADAGAT1819Z18111Z1819Z)
   1,2-Diacyl-sn-glycerol (1-(9Z)-octadecenoyl,2-(11Z)-octadecenoyl, 18:1(9Z)/18:1(11Z)) + (9Z)-octadecenoyl-coa → CoA + Triacylglycerol (18:1(9Z)/18:1(11Z)/18:1(9Z))  (cytosol)
   Genes: CRv4_Au5_s1_g1886_t1 or CRv4_Au5_s12_g4218_t1 or CRv4_Au5_s3_g11242_t1

96. Triacylglycerol acylhydrolase (18:1(9Z)/18:1(11Z)/18:1(9Z)) (TAGAH1819Z18111Z1819Z)
   H2O + Triacylglycerol (18:1(9Z)/18:1(11Z)/18:1(9Z)) → 1,2-Diacyl-sn-glycerol (1-(9Z)-octadecenoyl,2-(11Z)-octadecenoyl, 18:1(9Z)/18:1(11Z)) + H+ + Octadecenoate (18:1(9Z))  (cytosol)
   Genes: CRv4_Au5_s1_g1020_t1 or CRv4_Au5_s1_g2116_t1 or CRv4_Au5_s14_g5292_t1 or CRv4_Au5_s14_g5372_t1 or CRv4_Au5_s2_g9351_t1 or CRv4_Au5_s3_g11014_t1 or CRv4_Au5_s5_g12039_t1 or CRv4_Au5_s6_g12901_t1 or CRv4_Au5_s7_g13939_t1 or CRv4_Au5_s27_g10015_t1

97. Acyl-CoA: diacylglycerol acyltransferase (16:0) (ACOADAGAT1819Z18111Z160)
   1,2-Diacyl-sn-glycerol (1-(9Z)-octadecenoyl,2-(11Z)-octadecenoyl, 18:1(9Z)/18:1(11Z)) + Palmitoyl-CoA (n-C16:0CoA) → CoA + Triacylglycerol (18:1(9Z)/18:1(11Z)/16:0)  (cytosol)
   Genes: CRv4_Au5_s1_g1886_t1 or CRv4_Au5_s12_g4218_t1 or CRv4_Au5_s3_g11242_t1

98. Triacylglycerol acylhydrolase (18:1(9Z)/18:1(11Z)/16:0) (TAGAH1819Z18111Z160)
   H2O + Triacylglycerol (18:1(9Z)/18:1(11Z)/16:0) → 1,2-Diacyl-sn-glycerol (1-(9Z)-octadecenoyl,2-(11Z)-octadecenoyl, 18:1(9Z)/18:1(11Z)) + H+ + Hexadecanoate (n-C16:0)  (cytosol)
   Genes: CRv4_Au5_s1_g1020_t1 or CRv4_Au5_s1_g2116_t1 or CRv4_Au5_s14_g5292_t1 or CRv4_Au5_s14_g5372_t1 or CRv4_Au5_s2_g9351_t1 or CRv4_Au5_s3_g11014_t1 or CRv4_Au5_s5_g12039_t1 or CRv4_Au5_s6_g12901_t1 or CRv4_Au5_s7_g13939_t1 or CRv4_Au5_s27_g10015_t1

99. Acyl-CoA: diacylglycerol acyltransferase (18:0) (ACOADAGAT1819Z18111Z180)
   1,2-Diacyl-sn-glycerol (1-(9Z)-octadecenoyl,2-(11Z)-octadecenoyl, 18:1(9Z)/18:1(11Z)) + Octadecanoyl-coa → CoA + Triacylglycerol (18:1(9Z)/18:1(11Z)/18:0)  (cytosol)
   Genes: CRv4_Au5_s1_g1886_t1 or CRv4_Au5_s12_g4218_t1 or CRv4_Au5_s3_g11242_t1

100. Triacylglycerol acylhydrolase (18:1(9Z)/18:1(11Z)/18:0) (TAGAH1819Z18111Z180)
   H2O + Triacylglycerol (18:1(9Z)/18:1(11Z)/18:0) → 1,2-Diacyl-sn-glycerol (1-(9Z)-octadecenoyl,2-(11Z)-octadecenoyl, 18:1(9Z)/18:1(11Z)) + H+ + Octadecanoate (n-C18:0)  (cytosol)
   Genes: CRv4_Au5_s1_g1020_t1 or CRv4_Au5_s1_g2116_t1 or CRv4_Au5_s14_g5292_t1 or CRv4_Au5_s14_g5372_t1 or CRv4_Au5_s2_g9351_t1 or CRv4_Au5_s3_g11014_t1 or CRv4_Au5_s5_g12039_t1 or CRv4_Au5_s6_g12901_t1 or CRv4_Au5_s7_g13939_t1 or CRv4_Au5_s27_g10015_t1

101. Acyl-CoA: diacylglycerol acyltransferase (18:1(11Z)) (ACOADAGAT1819Z18111Z18111Z)
   1,2-Diacyl-sn-glycerol (1-(9Z)-octadecenoyl,2-(11Z)-octadecenoyl, 18:1(9Z)/18:1(11Z)) + (11Z)-octadecenoyl-coa → CoA + Triacylglycerol (18:1(9Z)/18:1(11Z)/18:1(11Z))  (cytosol)
   Genes: CRv4_Au5_s1_g1886_t1 or CRv4_Au5_s12_g4218_t1 or CRv4_Au5_s3_g11242_t1

102. Triacylglycerol acylhydrolase (18:1(9Z)/18:1(11Z)/18:1(11Z)) (TAGAH1819Z18111Z18111Z)
   H2O + Triacylglycerol (18:1(9Z)/18:1(11Z)/18:1(11Z)) → 1,2-Diacyl-sn-glycerol (1-(9Z)-octadecenoyl,2-(11Z)-octadecenoyl, 18:1(9Z)/18:1(11Z)) + H+ + Octadecenoate (n-C18:1)  (cytosol)
   Genes: CRv4_Au5_s1_g1020_t1 or CRv4_Au5_s1_g2116_t1 or CRv4_Au5_s14_g5292_t1 or CRv4_Au5_s14_g5372_t1 or CRv4_Au5_s2_g9351_t1 or CRv4_Au5_s3_g11014_t1 or CRv4_Au5_s5_g12039_t1 or CRv4_Au5_s6_g12901_t1 or CRv4_Au5_s7_g13939_t1 or CRv4_Au5_s27_g10015_t1

103. Acyl-CoA: diacylglycerol acyltransferase (18:3(5Z,9Z,12Z)) (ACOADAGAT1819Z18111Z1835Z9Z12Z)
   1,2-Diacyl-sn-glycerol (1-(9Z)-octadecenoyl,2-(11Z)-octadecenoyl, 18:1(9Z)/18:1(11Z)) + Pinolenyl-coa → CoA + Triacylglycerol (18:1(9Z)/18:1(11Z)/18:3(5Z,9Z,12Z))  (cytosol)
   Genes: CRv4_Au5_s1_g1886_t1 or CRv4_Au5_s12_g4218_t1 or CRv4_Au5_s3_g11242_t1

104. Triacylglycerol acylhydrolase (18:1(9Z)/18:1(11Z)/18:3(5Z,9Z,12Z)) (TAGAH1819Z18111Z1835Z9Z12Z)
   H2O + Triacylglycerol (18:1(9Z)/18:1(11Z)/18:3(5Z,9Z,12Z)) → 1,2-Diacyl-sn-glycerol (1-(9Z)-octadecenoyl,2-(11Z)-octadecenoyl, 18:1(9Z)/18:1(11Z)) + H+ + Pinolenic acid (18:3(5Z,9Z,12Z))  (cytosol)
   Genes: CRv4_Au5_s1_g1020_t1 or CRv4_Au5_s1_g2116_t1 or CRv4_Au5_s14_g5292_t1 or CRv4_Au5_s14_g5372_t1 or CRv4_Au5_s2_g9351_t1 or CRv4_Au5_s3_g11014_t1 or CRv4_Au5_s5_g12039_t1 or CRv4_Au5_s6_g12901_t1 or CRv4_Au5_s7_g13939_t1 or CRv4_Au5_s27_g10015_t1

105. Acyl-CoA: diacylglycerol acyltransferase (18:4(5Z,9Z,12Z,15Z)) (ACOADAGAT1819Z18111Z1845Z9Z12Z15Z)
   1,2-Diacyl-sn-glycerol (1-(9Z)-octadecenoyl,2-(11Z)-octadecenoyl, 18:1(9Z)/18:1(11Z)) + Coniferonyl-coa → CoA + Triacylglycerol (18:1(9Z)/18:1(11Z)/18:4(5Z,9Z,12Z,15Z))  (cytosol)
   Genes: CRv4_Au5_s1_g1886_t1 or CRv4_Au5_s12_g4218_t1 or CRv4_Au5_s3_g11242_t1

106. Triacylglycerol acylhydrolase (18:1(9Z)/18:1(11Z)/18:4(5Z,9Z,12Z,15Z)) (TAGAH1819Z18111Z1845Z9Z12Z15Z)
   H2O + Triacylglycerol (18:1(9Z)/18:1(11Z)/18:4(5Z,9Z,12Z,15Z)) → 1,2-Diacyl-sn-glycerol (1-(9Z)-octadecenoyl,2-(11Z)-octadecenoyl, 18:1(9Z)/18:1(11Z)) + Coniferonic acid (18:4(5Z,9Z,12Z,15Z))  (cytosol)
   Genes: CRv4_Au5_s1_g1020_t1 or CRv4_Au5_s1_g2116_t1 or CRv4_Au5_s14_g5292_t1 or CRv4_Au5_s14_g5372_t1 or CRv4_Au5_s2_g9351_t1 or CRv4_Au5_s3_g11014_t1 or CRv4_Au5_s5_g12039_t1 or CRv4_Au5_s6_g12901_t1 or CRv4_Au5_s7_g13939_t1 or CRv4_Au5_s27_g10015_t1

107. Betaine lipid synthase (3-amino-3-carboxypropyltransferase) (18:1(9Z)/18:1(11Z)) (ACPT1819Z18111Z)
   1,2-Diacyl-sn-glycerol (1-(9Z)-octadecenoyl,2-(11Z)-octadecenoyl, 18:1(9Z)/18:1(11Z)) + S-Adenosyl-L-methionine → 5-Methylthioadenosine + Diacylglycerolhomoserine (18:1(9Z)/18:1(11Z)) + H+  (cytosol)
   Genes: CRv4_Au5_s7_g13919_t1

108. Betaine lipid synthase (trimethylase) (18:1(9Z)/18:1(11Z)) (TM1819Z18111Z)
   3 S-Adenosyl-L-methionine + Diacylglycerolhomoserine (18:1(9Z)/18:1(11Z)) → 3 S-Adenosyl-L-homocysteine + Diacylglyceryl-N,N,N-trimethylhomoserine (18:1(9Z)/18:1(11Z)) + 3 H+  (cytosol)
   Genes: CRv4_Au5_s7_g13919_t1

109. Oleate desaturase (18:2(9Z,12Z)/18:1(11Z)) (DGTSDS1829Z12Z18111Z)
   Diacylglyceryl-N,N,N-trimethylhomoserine (18:1(9Z)/18:1(11Z)) + 2 NADH + O2 → Diacylglyceryl-N,N,N-trimethylhomoserine (18:2(9Z,12Z)/18:1(11Z)) + 2 H2O + 2 NAD+  (cytosol)
   Genes: CRv4_Au5_s13_g4859_t1 or CRv4_Au5_s13_g4871_t1 or CRv4_Au5_s17_g7267_t1

110. Linoleate desaturase (18:3(9Z,12Z,15Z)/18:1(11Z)) (DGTSDS1839Z12Z15Z18111Z)
   Diacylglyceryl-N,N,N-trimethylhomoserine (18:2(9Z,12Z)/18:1(11Z)) + 2 NADH + O2 → Diacylglyceryl-N,N,N-trimethylhomoserine (18:3(9Z,12Z,15Z)/18:1(11Z)) + 2 H2O + 2 NAD+  (cytosol)
   Genes: CRv4_Au5_s1_g1717_t1 or CRv4_Au5_s1_g1718_t1 or CRv4_Au5_s1_g1719_t1 or CRv4_Au5_s13_g4871_t1 or CRv4_Au5_s17_g7267_t1

111. Diacylglycerol kinase (18:1(9Z)/18:1(11Z)) (DAGK1819Z18111Z)
   1,2-Diacyl-sn-glycerol (1-(9Z)-octadecenoyl,2-(11Z)-octadecenoyl, 18:1(9Z)/18:1(11Z)) + ATP → ADP + H+ + 1-(9Z)-octadecenoyl,2-(11Z)-octadecenoyl-sn-glycerol 3-phosphate  (cytosol)
   Genes: CRv4_Au5_s7_g13684_t1

112. Phospholipid: diacylglycerol acyltransferase (18:1(11Z)) (PLDAGAT16018111Z18111Z3)
   1,2-Diacyl-sn-glycerol (1-hexadecanoyl,2-(11Z)-octadecenoyl, 16:0/18:1(11Z)) + 1-(9Z)-octadecenoyl,2-(11Z)-octadecenoyl-sn-glycerol 3-phosphate → 1-octadec-9-enoyl-sn-glycerol 3-phosphate + Triacylglycerol (16:0/18:1(11Z)/18:1(11Z))  (cytosol)
   Genes: CRv4_Au5_s2_g8928_t1

113. 1-octadec-9-enoyl-sn-glycerol 3-phosphateO-acyltransferase (n-C16:0) (CoA substrate) (AGPATCOA1819Z160)
   1-octadec-9-enoyl-sn-glycerol 3-phosphate + Palmitoyl-CoA (n-C16:0CoA) → CoA + 1-(9Z)-octadecenoyl,2-hexadecanoyl-sn-glycerol 3-phosphate  (cytosol)
   Genes: CRv4_Au5_s2_g9504_t1

114. Phospholipid: diacylglycerol acyltransferase (16:0) (PLDAGAT16018111Z1602)
   1,2-Diacyl-sn-glycerol (1-hexadecanoyl,2-(11Z)-octadecenoyl, 16:0/18:1(11Z)) + 1-(9Z)-octadecenoyl,2-hexadecanoyl-sn-glycerol 3-phosphate → 1-octadec-9-enoyl-sn-glycerol 3-phosphate + Triacylglycerol (16:0/18:1(11Z)/16:0)  (cytosol)
   Genes: CRv4_Au5_s2_g8928_t1

115. 1-octadec-9-enoyl-sn-glycerol 3-phosphateO-acyltransferase ((11Z)-C18:1) (CoA substrate) (AGPATCOA1819Z18111Z)
   1-octadec-9-enoyl-sn-glycerol 3-phosphate + (11Z)-octadecenoyl-coa → CoA + 1-(9Z)-octadecenoyl,2-(11Z)-octadecenoyl-sn-glycerol 3-phosphate  (cytosol)
   Genes: CRv4_Au5_s2_g9504_t1

116. Phospholipid: diacylglycerol acyltransferase (18:1(11Z)) (PLDAGAT1601819Z18111Z3)
   1,2-Diacyl-sn-glycerol (1-hexadecanoyl,2-(9Z)-octadecenoyl, 16:0/18:1(9Z)) + 1-(9Z)-octadecenoyl,2-(11Z)-octadecenoyl-sn-glycerol 3-phosphate → 1-octadec-9-enoyl-sn-glycerol 3-phosphate + Triacylglycerol (16:0/18:1(9Z)/18:1(11Z))  (cytosol)
   Genes: CRv4_Au5_s2_g8928_t1

117. 1-octadec-9-enoyl-sn-glycerol 3-phosphateO-acyltransferase ((9Z)-C18:1) (CoA substrate) (AGPATCOA1819Z1819Z)
   1-octadec-9-enoyl-sn-glycerol 3-phosphate + (9Z)-octadecenoyl-coa → CoA + 1,2-di-(9Z)-octadecenoyl-sn-glycerol 3-phosphate  (cytosol)
   Genes: CRv4_Au5_s2_g9504_t1

118. Phospholipid: diacylglycerol acyltransferase (18:1(9Z)) (PLDAGAT16018111Z1819Z4)
   1,2-Diacyl-sn-glycerol (1-hexadecanoyl,2-(11Z)-octadecenoyl, 16:0/18:1(11Z)) + 1,2-di-(9Z)-octadecenoyl-sn-glycerol 3-phosphate → 1-octadec-9-enoyl-sn-glycerol 3-phosphate + Triacylglycerol (16:0/18:1(11Z)/18:1(9Z))  (cytosol)
   Genes: CRv4_Au5_s2_g8928_t1

119. Phosphatidate phosphatase (18:1(9Z)/18:1(9Z)) (PAPA1819Z1819Z)
   H2O + 1,2-di-(9Z)-octadecenoyl-sn-glycerol 3-phosphate → 1,2-Diacyl-sn-glycerol (1,2-di-(9Z)-octadecenoyl, 18:1(9Z)/18:1(9Z)) + Phosphate  (cytosol)

120. Acyl-CoA: diacylglycerol acyltransferase (16:0) (ACOADAGAT1819Z1819Z160)
   1,2-Diacyl-sn-glycerol (1,2-di-(9Z)-octadecenoyl, 18:1(9Z)/18:1(9Z)) + Palmitoyl-CoA (n-C16:0CoA) → CoA + Triacylglycerol (18:1(9Z)/18:1(9Z)/16:0)  (cytosol)
   Genes: CRv4_Au5_s1_g1886_t1 or CRv4_Au5_s12_g4218_t1 or CRv4_Au5_s3_g11242_t1

121. Triacylglycerol acylhydrolase (18:1(9Z)/18:1(9Z)/16:0) (TAGAH1819Z1819Z160)
   H2O + Triacylglycerol (18:1(9Z)/18:1(9Z)/16:0) → 1,2-Diacyl-sn-glycerol (1,2-di-(9Z)-octadecenoyl, 18:1(9Z)/18:1(9Z)) + H+ + Hexadecanoate (n-C16:0)  (cytosol)
   Genes: CRv4_Au5_s1_g1020_t1 or CRv4_Au5_s1_g2116_t1 or CRv4_Au5_s14_g5292_t1 or CRv4_Au5_s14_g5372_t1 or CRv4_Au5_s2_g9351_t1 or CRv4_Au5_s3_g11014_t1 or CRv4_Au5_s5_g12039_t1 or CRv4_Au5_s6_g12901_t1 or CRv4_Au5_s7_g13939_t1 or CRv4_Au5_s27_g10015_t1

122. Acyl-CoA: diacylglycerol acyltransferase (18:0) (ACOADAGAT1819Z1819Z180)
   1,2-Diacyl-sn-glycerol (1,2-di-(9Z)-octadecenoyl, 18:1(9Z)/18:1(9Z)) + Octadecanoyl-coa → CoA + Triacylglycerol (18:1(9Z)/18:1(9Z)/18:0)  (cytosol)
   Genes: CRv4_Au5_s1_g1886_t1 or CRv4_Au5_s12_g4218_t1 or CRv4_Au5_s3_g11242_t1

123. Triacylglycerol acylhydrolase (18:1(9Z)/18:1(9Z)/18:0) (TAGAH1819Z1819Z180)
   H2O + Triacylglycerol (18:1(9Z)/18:1(9Z)/18:0) → 1,2-Diacyl-sn-glycerol (1,2-di-(9Z)-octadecenoyl, 18:1(9Z)/18:1(9Z)) + H+ + Octadecanoate (n-C18:0)  (cytosol)
   Genes: CRv4_Au5_s1_g1020_t1 or CRv4_Au5_s1_g2116_t1 or CRv4_Au5_s14_g5292_t1 or CRv4_Au5_s14_g5372_t1 or CRv4_Au5_s2_g9351_t1 or CRv4_Au5_s3_g11014_t1 or CRv4_Au5_s5_g12039_t1 or CRv4_Au5_s6_g12901_t1 or CRv4_Au5_s7_g13939_t1 or CRv4_Au5_s27_g10015_t1

124. Acyl-CoA: diacylglycerol acyltransferase (18:1(11Z)) (ACOADAGAT1819Z1819Z18111Z)
   1,2-Diacyl-sn-glycerol (1,2-di-(9Z)-octadecenoyl, 18:1(9Z)/18:1(9Z)) + (11Z)-octadecenoyl-coa → CoA + Triacylglycerol (18:1(9Z)/18:1(9Z)/18:1(11Z))  (cytosol)
   Genes: CRv4_Au5_s1_g1886_t1 or CRv4_Au5_s12_g4218_t1 or CRv4_Au5_s3_g11242_t1

125. Triacylglycerol acylhydrolase (18:1(9Z)/18:1(9Z)/18:1(11Z)) (TAGAH1819Z1819Z18111Z)
   H2O + Triacylglycerol (18:1(9Z)/18:1(9Z)/18:1(11Z)) → 1,2-Diacyl-sn-glycerol (1,2-di-(9Z)-octadecenoyl, 18:1(9Z)/18:1(9Z)) + H+ + Octadecenoate (n-C18:1)  (cytosol)
   Genes: CRv4_Au5_s1_g1020_t1 or CRv4_Au5_s1_g2116_t1 or CRv4_Au5_s14_g5292_t1 or CRv4_Au5_s14_g5372_t1 or CRv4_Au5_s2_g9351_t1 or CRv4_Au5_s3_g11014_t1 or CRv4_Au5_s5_g12039_t1 or CRv4_Au5_s6_g12901_t1 or CRv4_Au5_s7_g13939_t1 or CRv4_Au5_s27_g10015_t1

126. Betaine lipid synthase (3-amino-3-carboxypropyltransferase) (18:1(9Z)/18:1(9Z)) (ACPT1819Z1819Z)
   1,2-Diacyl-sn-glycerol (1,2-di-(9Z)-octadecenoyl, 18:1(9Z)/18:1(9Z)) + S-Adenosyl-L-methionine → 5-Methylthioadenosine + Diacylglycerolhomoserine (18:1(9Z)/18:1(9Z)) + H+  (cytosol)
   Genes: CRv4_Au5_s7_g13919_t1

127. Betaine lipid synthase (trimethylase) (18:1(9Z)/18:1(9Z)) (TM1819Z1819Z)
   3 S-Adenosyl-L-methionine + Diacylglycerolhomoserine (18:1(9Z)/18:1(9Z)) → 3 S-Adenosyl-L-homocysteine + Diacylglyceryl-N,N,N-trimethylhomoserine (18:1(9Z)/18:1(9Z)) + 3 H+  (cytosol)
   Genes: CRv4_Au5_s7_g13919_t1

128. Oleate desaturase (18:1(9Z)/18:2(9Z,12Z)) (DGTS) (DGTSDS1819Z1829Z12Z)
   Diacylglyceryl-N,N,N-trimethylhomoserine (18:1(9Z)/18:1(9Z)) + 2 NADH + O2 → Diacylglyceryl-N,N,N-trimethylhomoserine (18:1(9Z)/18:2(9Z,12Z)) + 2 H2O + 2 NAD+  (cytosol)
   Genes: CRv4_Au5_s13_g4859_t1 or CRv4_Au5_s13_g4871_t1 or CRv4_Au5_s17_g7267_t1

129. Delta5 desaturase (18:1(9Z)/18:3(5Z,9Z,12Z)) (DGTS) (DGTSD5DS1819Z1835Z9Z12Z)
   Diacylglyceryl-N,N,N-trimethylhomoserine (18:1(9Z)/18:2(9Z,12Z)) + 2 NADH + O2 → Diacylglyceryl-N,N,N-trimethylhomoserine (18:1(9Z)/18:3(5Z,9Z,12Z)) + 2 H2O + 2 NAD+  (cytosol)
   Genes: CRv4_Au5_s10_g712_t1 or CRv4_Au5_s13_g4871_t1 or CRv4_Au5_s17_g7267_t1

130. Linoleate desaturase (18:1(9Z)/18:4(5Z,9Z,12Z,15Z)) (DGTS) (DGTSDS1819Z1845Z9Z12Z15Z)
   Diacylglyceryl-N,N,N-trimethylhomoserine (18:1(9Z)/18:3(5Z,9Z,12Z)) + 2 NADH + O2 → Diacylglyceryl-N,N,N-trimethylhomoserine (18:1(9Z)/18:4(5Z,9Z,12Z,15Z)) + 2 H2O + 2 NAD+  (cytosol)
   Genes: CRv4_Au5_s1_g1717_t1 or CRv4_Au5_s1_g1718_t1 or CRv4_Au5_s1_g1719_t1 or CRv4_Au5_s13_g4871_t1 or CRv4_Au5_s17_g7267_t1

131. Linoleate desaturase (18:2(9Z,12Z)/18:4(5Z,9Z,12Z,15Z)) (DGTSDS1829Z12Z1845Z9Z12Z15Z1)
   Diacylglyceryl-N,N,N-trimethylhomoserine (18:1(9Z)/18:4(5Z,9Z,12Z,15Z)) + 2 NADH + O2 → Diacylglyceryl-N,N,N-trimethylhomoserine (18:2(9Z,12Z)/18:4(5Z,9Z,12Z,15Z)) + 2 H2O + 2 NAD+  (cytosol)
   Genes: CRv4_Au5_s1_g1717_t1 or CRv4_Au5_s1_g1718_t1 or CRv4_Au5_s1_g1719_t1 or CRv4_Au5_s13_g4871_t1 or CRv4_Au5_s17_g7267_t1

132. Linoleate desaturase (18:3(9Z,12Z,15Z)/18:4(5Z,9Z,12Z,15Z)) (DGTSDS1839Z12Z15Z1845Z9Z12Z15Z1)
   Diacylglyceryl-N,N,N-trimethylhomoserine (18:2(9Z,12Z)/18:4(5Z,9Z,12Z,15Z)) + 2 NADH + O2 → Diacylglyceryl-N,N,N-trimethylhomoserine (18:3(9Z,12Z,15Z)/18:4(5Z,9Z,12Z,15Z)) + 2 H2O + 2 NAD+  (cytosol)
   Genes: CRv4_Au5_s1_g1717_t1 or CRv4_Au5_s1_g1718_t1 or CRv4_Au5_s1_g1719_t1 or CRv4_Au5_s13_g4871_t1 or CRv4_Au5_s17_g7267_t1

133. Oleate desaturase (18:2(9Z,12Z)/18:3(5Z,9Z,12Z)) (DGTS) (DGTSDS1829Z12Z1835Z9Z12Z)
   Diacylglyceryl-N,N,N-trimethylhomoserine (18:1(9Z)/18:3(5Z,9Z,12Z)) + 2 NADH + O2 → Diacylglyceryl-N,N,N-trimethylhomoserine (18:2(9Z,12Z)/18:3(5Z,9Z,12Z)) + 2 H2O + 2 NAD+  (cytosol)
   Genes: CRv4_Au5_s13_g4859_t1 or CRv4_Au5_s13_g4871_t1 or CRv4_Au5_s17_g7267_t1

134. Linoleate desaturase (18:3(9Z,12Z,15Z)/18:3(5Z,9Z,12Z)) (DGTSDS1839Z12Z15Z1835Z9Z12Z)
   Diacylglyceryl-N,N,N-trimethylhomoserine (18:2(9Z,12Z)/18:3(5Z,9Z,12Z)) + 2 NADH + O2 → Diacylglyceryl-N,N,N-trimethylhomoserine (18:3(9Z,12Z,15Z)/18:3(5Z,9Z,12Z)) + 2 H2O + 2 NAD+  (cytosol)
   Genes: CRv4_Au5_s1_g1717_t1 or CRv4_Au5_s1_g1718_t1 or CRv4_Au5_s1_g1719_t1 or CRv4_Au5_s13_g4871_t1 or CRv4_Au5_s17_g7267_t1

135. Linoleate desaturase (18:3(9Z,12Z,15Z)/18:4(5Z,9Z,12Z,15Z)) (DGTSDS1839Z12Z15Z1845Z9Z12Z15Z2)
   Diacylglyceryl-N,N,N-trimethylhomoserine (18:3(9Z,12Z,15Z)/18:3(5Z,9Z,12Z)) + 2 NADH + O2 → Diacylglyceryl-N,N,N-trimethylhomoserine (18:3(9Z,12Z,15Z)/18:4(5Z,9Z,12Z,15Z)) + 2 H2O + 2 NAD+  (cytosol)
   Genes: CRv4_Au5_s1_g1717_t1 or CRv4_Au5_s1_g1718_t1 or CRv4_Au5_s1_g1719_t1 or CRv4_Au5_s13_g4871_t1 or CRv4_Au5_s17_g7267_t1

136. Oleate desaturase (18:2(9Z,12Z)/18:4(5Z,9Z,12Z,15Z)) (DGTSDS1829Z12Z1845Z9Z12Z15Z2)
   Diacylglyceryl-N,N,N-trimethylhomoserine (18:2(9Z,12Z)/18:3(5Z,9Z,12Z)) + 2 NADH + O2 → Diacylglyceryl-N,N,N-trimethylhomoserine (18:2(9Z,12Z)/18:4(5Z,9Z,12Z,15Z)) + 2 H2O + 2 NAD+  (cytosol)
   Genes: CRv4_Au5_s13_g4859_t1 or CRv4_Au5_s13_g4871_t1 or CRv4_Au5_s17_g7267_t1

137. Oleate desaturase (18:2(9Z,12Z)/18:2(9Z,12Z)) (DGTSDS1829Z12Z1829Z12Z2)
   Diacylglyceryl-N,N,N-trimethylhomoserine (18:1(9Z)/18:2(9Z,12Z)) + 2 NADH + O2 → Diacylglyceryl-N,N,N-trimethylhomoserine (18:2(9Z,12Z)/18:2(9Z,12Z)) + 2 H2O + 2 NAD+  (cytosol)
   Genes: CRv4_Au5_s13_g4859_t1 or CRv4_Au5_s13_g4871_t1 or CRv4_Au5_s17_g7267_t1

138. Delta5 desaturase (18:2(9Z,12Z)/18:3(5Z,9Z,12Z)) (DGTSD5DS1829Z12Z1835Z9Z12Z)
   Diacylglyceryl-N,N,N-trimethylhomoserine (18:2(9Z,12Z)/18:2(9Z,12Z)) + 2 NADH + O2 → Diacylglyceryl-N,N,N-trimethylhomoserine (18:2(9Z,12Z)/18:3(5Z,9Z,12Z)) + 2 H2O + 2 NAD+  (cytosol)
   Genes: CRv4_Au5_s10_g712_t1 or CRv4_Au5_s13_g4871_t1 or CRv4_Au5_s17_g7267_t1

139. Oleate desaturase (18:2(9Z,12Z)/18:1(9Z)) (DGTSDS1829Z12Z1819Z)
   Diacylglyceryl-N,N,N-trimethylhomoserine (18:1(9Z)/18:1(9Z)) + 2 NADH + O2 → Diacylglyceryl-N,N,N-trimethylhomoserine (18:2(9Z,12Z)/18:1(9Z)) + 2 H2O + 2 NAD+  (cytosol)
   Genes: CRv4_Au5_s13_g4859_t1 or CRv4_Au5_s13_g4871_t1 or CRv4_Au5_s17_g7267_t1

140. Linoleate desaturase (18:3(9Z,12Z,15Z)/18:1(9Z)) (DGTSDS1839Z12Z15Z1819Z)
   Diacylglyceryl-N,N,N-trimethylhomoserine (18:2(9Z,12Z)/18:1(9Z)) + 2 NADH + O2 → Diacylglyceryl-N,N,N-trimethylhomoserine (18:3(9Z,12Z,15Z)/18:1(9Z)) + 2 H2O + 2 NAD+  (cytosol)
   Genes: CRv4_Au5_s1_g1717_t1 or CRv4_Au5_s1_g1718_t1 or CRv4_Au5_s1_g1719_t1 or CRv4_Au5_s13_g4871_t1 or CRv4_Au5_s17_g7267_t1

141. Oleate desaturase (18:2(9Z,12Z)/18:2(9Z,12Z)) (DGTSDS1829Z12Z1829Z12Z1)
   Diacylglyceryl-N,N,N-trimethylhomoserine (18:2(9Z,12Z)/18:1(9Z)) + 2 NADH + O2 → Diacylglyceryl-N,N,N-trimethylhomoserine (18:2(9Z,12Z)/18:2(9Z,12Z)) + 2 H2O + 2 NAD+  (cytosol)
   Genes: CRv4_Au5_s13_g4859_t1 or CRv4_Au5_s13_g4871_t1 or CRv4_Au5_s17_g7267_t1

142. Acyl-CoA: diacylglycerol acyltransferase (18:1(9Z)) (ACOADAGAT1819Z1819Z1819Z)
   1,2-Diacyl-sn-glycerol (1,2-di-(9Z)-octadecenoyl, 18:1(9Z)/18:1(9Z)) + (9Z)-octadecenoyl-coa → CoA + Triacylglycerol (18:1(9Z)/18:1(9Z)/18:1(9Z))  (cytosol)
   Genes: CRv4_Au5_s1_g1886_t1 or CRv4_Au5_s12_g4218_t1 or CRv4_Au5_s3_g11242_t1

143. Triacylglycerol acylhydrolase (18:1(9Z)/18:1(9Z)/18:1(9Z)) (TAGAH1819Z1819Z1819Z)
   H2O + Triacylglycerol (18:1(9Z)/18:1(9Z)/18:1(9Z)) → 1,2-Diacyl-sn-glycerol (1,2-di-(9Z)-octadecenoyl, 18:1(9Z)/18:1(9Z)) + H+ + Octadecenoate (18:1(9Z))  (cytosol)
   Genes: CRv4_Au5_s1_g1020_t1 or CRv4_Au5_s1_g2116_t1 or CRv4_Au5_s14_g5292_t1 or CRv4_Au5_s14_g5372_t1 or CRv4_Au5_s2_g9351_t1 or CRv4_Au5_s3_g11014_t1 or CRv4_Au5_s5_g12039_t1 or CRv4_Au5_s6_g12901_t1 or CRv4_Au5_s7_g13939_t1 or CRv4_Au5_s27_g10015_t1

144. Acyl-CoA: diacylglycerol acyltransferase (18:3(5Z,9Z,12Z)) (ACOADAGAT1819Z1819Z1835Z9Z12Z)
   1,2-Diacyl-sn-glycerol (1,2-di-(9Z)-octadecenoyl, 18:1(9Z)/18:1(9Z)) + Pinolenyl-coa → CoA + Triacylglycerol (18:1(9Z)/18:1(9Z)/18:3(5Z,9Z,12Z))  (cytosol)
   Genes: CRv4_Au5_s1_g1886_t1 or CRv4_Au5_s12_g4218_t1 or CRv4_Au5_s3_g11242_t1

145. Triacylglycerol acylhydrolase (18:1(9Z)/18:1(9Z)/18:3(5Z,9Z,12Z)) (TAGAH1819Z1819Z1835Z9Z12Z)
   H2O + Triacylglycerol (18:1(9Z)/18:1(9Z)/18:3(5Z,9Z,12Z)) → 1,2-Diacyl-sn-glycerol (1,2-di-(9Z)-octadecenoyl, 18:1(9Z)/18:1(9Z)) + H+ + Pinolenic acid (18:3(5Z,9Z,12Z))  (cytosol)
   Genes: CRv4_Au5_s1_g1020_t1 or CRv4_Au5_s1_g2116_t1 or CRv4_Au5_s14_g5292_t1 or CRv4_Au5_s14_g5372_t1 or CRv4_Au5_s2_g9351_t1 or CRv4_Au5_s3_g11014_t1 or CRv4_Au5_s5_g12039_t1 or CRv4_Au5_s6_g12901_t1 or CRv4_Au5_s7_g13939_t1 or CRv4_Au5_s27_g10015_t1

146. Acyl-CoA: diacylglycerol acyltransferase (18:4(5Z,9Z,12Z,15Z)) (ACOADAGAT1819Z1819Z1845Z9Z12Z15Z)
   1,2-Diacyl-sn-glycerol (1,2-di-(9Z)-octadecenoyl, 18:1(9Z)/18:1(9Z)) + Coniferonyl-coa → CoA + Triacylglycerol (18:1(9Z)/18:1(9Z)/18:4(5Z,9Z,12Z,15Z))  (cytosol)
   Genes: CRv4_Au5_s1_g1886_t1 or CRv4_Au5_s12_g4218_t1 or CRv4_Au5_s3_g11242_t1

147. Triacylglycerol acylhydrolase (18:1(9Z)/18:1(9Z)/18:4(5Z,9Z,12Z,15Z)) (TAGAH1819Z1819Z1845Z9Z12Z15Z)
   H2O + Triacylglycerol (18:1(9Z)/18:1(9Z)/18:4(5Z,9Z,12Z,15Z)) → 1,2-Diacyl-sn-glycerol (1,2-di-(9Z)-octadecenoyl, 18:1(9Z)/18:1(9Z)) + Coniferonic acid (18:4(5Z,9Z,12Z,15Z))  (cytosol)
   Genes: CRv4_Au5_s1_g1020_t1 or CRv4_Au5_s1_g2116_t1 or CRv4_Au5_s14_g5292_t1 or CRv4_Au5_s14_g5372_t1 or CRv4_Au5_s2_g9351_t1 or CRv4_Au5_s3_g11014_t1 or CRv4_Au5_s5_g12039_t1 or CRv4_Au5_s6_g12901_t1 or CRv4_Au5_s7_g13939_t1 or CRv4_Au5_s27_g10015_t1

148. 1,2-diacyl-sn-glycerol acylhydrolase (18:1(9Z)/18:1(9Z)) (DAGAH1819Z1819Z)
   1,2-Diacyl-sn-glycerol (1,2-di-(9Z)-octadecenoyl, 18:1(9Z)/18:1(9Z)) + H2O → H+ + 1-monoacylglycerol (18:1(9Z)) + Octadecenoate (18:1(9Z))  (cytosol)
   Genes: CRv4_Au5_s1_g1020_t1 or CRv4_Au5_s1_g2116_t1 or CRv4_Au5_s14_g5292_t1 or CRv4_Au5_s14_g5372_t1 or CRv4_Au5_s2_g9351_t1 or CRv4_Au5_s3_g11014_t1 or CRv4_Au5_s5_g12039_t1 or CRv4_Au5_s6_g12901_t1 or CRv4_Au5_s7_g13939_t1 or CRv4_Au5_s27_g10015_t1

149. 1-acylglycerol acylhydrolase (18:1(9Z)) (MAGAH1819Z)
   H2O + 1-monoacylglycerol (18:1(9Z)) → Glycerol + H+ + Octadecenoate (18:1(9Z))  (cytosol)
   Genes: CRv4_Au5_s1_g1537_t1 or CRv4_Au5_s1_g1743_t1

150. Diacylglycerol kinase (18:1(9Z)/18:1(9Z)) (DAGK1819Z1819Z)
   1,2-Diacyl-sn-glycerol (1,2-di-(9Z)-octadecenoyl, 18:1(9Z)/18:1(9Z)) + ATP → ADP + H+ + 1,2-di-(9Z)-octadecenoyl-sn-glycerol 3-phosphate  (cytosol)
   Genes: CRv4_Au5_s7_g13684_t1

151. Phospholipid: diacylglycerol acyltransferase (18:1(9Z)) (PLDAGAT1601819Z1819Z4)
   1,2-Diacyl-sn-glycerol (1-hexadecanoyl,2-(9Z)-octadecenoyl, 16:0/18:1(9Z)) + 1,2-di-(9Z)-octadecenoyl-sn-glycerol 3-phosphate → 1-octadec-9-enoyl-sn-glycerol 3-phosphate + Triacylglycerol (16:0/18:1(9Z)/18:1(9Z))  (cytosol)
   Genes: CRv4_Au5_s2_g8928_t1

152. Phospholipid: diacylglycerol acyltransferase (18:1(9Z)) (PLDAGAT1801819Z1819Z4)
   1,2-Diacyl-sn-glycerol (1-octadecanoyl,2-(9Z)-octadecenoyl, 18:0/18:1(9Z)) + 1,2-di-(9Z)-octadecenoyl-sn-glycerol 3-phosphate → 1-octadec-9-enoyl-sn-glycerol 3-phosphate + Triacylglycerol (18:0/18:1(9Z)/18:1(9Z))  (cytosol)
   Genes: CRv4_Au5_s2_g8928_t1

153. Phospholipid: diacylglycerol acyltransferase (18:1(9Z)) (PLDAGAT1819Z1819Z1819Z4)
   1,2-Diacyl-sn-glycerol (1,2-di-(9Z)-octadecenoyl, 18:1(9Z)/18:1(9Z)) + 1,2-di-(9Z)-octadecenoyl-sn-glycerol 3-phosphate → 1-octadec-9-enoyl-sn-glycerol 3-phosphate + Triacylglycerol (18:1(9Z)/18:1(9Z)/18:1(9Z))  (cytosol)
   Genes: CRv4_Au5_s2_g8928_t1

154. Phospholipid: diacylglycerol acyltransferase (18:1(9Z)) (PLDAGAT18111Z18111Z1819Z4)
   1,2-Diacyl-sn-glycerol (1,2-di-(11Z)-octadecenoyl, 18:1(11Z)/18:1(11Z)) + 1,2-di-(9Z)-octadecenoyl-sn-glycerol 3-phosphate → 1-octadec-9-enoyl-sn-glycerol 3-phosphate + Triacylglycerol (18:1(11Z)/18:1(11Z)/18:1(9Z))  (cytosol)
   Genes: CRv4_Au5_s2_g8928_t1

155. Phospholipid: diacylglycerol acyltransferase (18:1(9Z)) (PLDAGAT18111Z1819Z1819Z4)
   1,2-Diacyl-sn-glycerol (1-(11Z)-octadecenoyl,2-(9Z)-octadecenoyl, 18:1(11Z)/18:1(9Z)) + 1,2-di-(9Z)-octadecenoyl-sn-glycerol 3-phosphate → 1-octadec-9-enoyl-sn-glycerol 3-phosphate + Triacylglycerol (18:1(11Z)/18:1(9Z)/18:1(9Z))  (cytosol)
   Genes: CRv4_Au5_s2_g8928_t1

156. Phospholipid: diacylglycerol acyltransferase (18:1(9Z)) (PLDAGAT1819Z18111Z1819Z4)
   1,2-Diacyl-sn-glycerol (1-(9Z)-octadecenoyl,2-(11Z)-octadecenoyl, 18:1(9Z)/18:1(11Z)) + 1,2-di-(9Z)-octadecenoyl-sn-glycerol 3-phosphate → 1-octadec-9-enoyl-sn-glycerol 3-phosphate + Triacylglycerol (18:1(9Z)/18:1(11Z)/18:1(9Z))  (cytosol)
   Genes: CRv4_Au5_s2_g8928_t1

157. Phospholipid: diacylglycerol acyltransferase (18:1(11Z)) (PLDAGAT1819Z1819Z18111Z2)
   1,2-Diacyl-sn-glycerol (1,2-di-(9Z)-octadecenoyl, 18:1(9Z)/18:1(9Z)) + 1-(11Z)-octadecenoyl,2-(11Z)-octadecenoyl-sn-glycerol 3-phosphate → 1-octadec-11-enoyl-sn-glycerol 3-phosphate + Triacylglycerol (18:1(9Z)/18:1(9Z)/18:1(11Z))  (cytosol)
   Genes: CRv4_Au5_s2_g8928_t1

158. 1-octadec-11-enoyl-sn-glycerol 3-phosphate O-acyltransferase ((9Z)-C18:1) (CoA substrate) (AGPATCOA18111Z1819Z)
   1-octadec-11-enoyl-sn-glycerol 3-phosphate + (9Z)-octadecenoyl-coa → CoA + 1-(11Z)-octadecenoyl,2-(9Z)-octadecenoyl-sn-glycerol 3-phosphate  (cytosol)
   Genes: CRv4_Au5_s2_g9504_t1

159. Phospholipid: diacylglycerol acyltransferase (18:1(9Z)) (PLDAGAT16018111Z1819Z3)
   1,2-Diacyl-sn-glycerol (1-hexadecanoyl,2-(11Z)-octadecenoyl, 16:0/18:1(11Z)) + 1-(11Z)-octadecenoyl,2-(9Z)-octadecenoyl-sn-glycerol 3-phosphate → 1-octadec-11-enoyl-sn-glycerol 3-phosphate + Triacylglycerol (16:0/18:1(11Z)/18:1(9Z))  (cytosol)
   Genes: CRv4_Au5_s2_g8928_t1

160. Phospholipid: diacylglycerol acyltransferase (18:1(9Z)) (PLDAGAT1601819Z1819Z3)
   1,2-Diacyl-sn-glycerol (1-hexadecanoyl,2-(9Z)-octadecenoyl, 16:0/18:1(9Z)) + 1-(11Z)-octadecenoyl,2-(9Z)-octadecenoyl-sn-glycerol 3-phosphate → 1-octadec-11-enoyl-sn-glycerol 3-phosphate + Triacylglycerol (16:0/18:1(9Z)/18:1(9Z))  (cytosol)
   Genes: CRv4_Au5_s2_g8928_t1

161. Phospholipid: diacylglycerol acyltransferase (18:1(9Z)) (PLDAGAT1801819Z1819Z3)
   1,2-Diacyl-sn-glycerol (1-octadecanoyl,2-(9Z)-octadecenoyl, 18:0/18:1(9Z)) + 1-(11Z)-octadecenoyl,2-(9Z)-octadecenoyl-sn-glycerol 3-phosphate → 1-octadec-11-enoyl-sn-glycerol 3-phosphate + Triacylglycerol (18:0/18:1(9Z)/18:1(9Z))  (cytosol)
   Genes: CRv4_Au5_s2_g8928_t1

162. Phospholipid: diacylglycerol acyltransferase (18:1(9Z)) (PLDAGAT1819Z1819Z1819Z3)
   1,2-Diacyl-sn-glycerol (1,2-di-(9Z)-octadecenoyl, 18:1(9Z)/18:1(9Z)) + 1-(11Z)-octadecenoyl,2-(9Z)-octadecenoyl-sn-glycerol 3-phosphate → 1-octadec-11-enoyl-sn-glycerol 3-phosphate + Triacylglycerol (18:1(9Z)/18:1(9Z)/18:1(9Z))  (cytosol)
   Genes: CRv4_Au5_s2_g8928_t1

163. Phospholipid: diacylglycerol acyltransferase (18:1(9Z)) (PLDAGAT18111Z18111Z1819Z3)
   1,2-Diacyl-sn-glycerol (1,2-di-(11Z)-octadecenoyl, 18:1(11Z)/18:1(11Z)) + 1-(11Z)-octadecenoyl,2-(9Z)-octadecenoyl-sn-glycerol 3-phosphate → 1-octadec-11-enoyl-sn-glycerol 3-phosphate + Triacylglycerol (18:1(11Z)/18:1(11Z)/18:1(9Z))  (cytosol)
   Genes: CRv4_Au5_s2_g8928_t1

164. Phospholipid: diacylglycerol acyltransferase (18:1(9Z)) (PLDAGAT18111Z1819Z1819Z3)
   1,2-Diacyl-sn-glycerol (1-(11Z)-octadecenoyl,2-(9Z)-octadecenoyl, 18:1(11Z)/18:1(9Z)) + 1-(11Z)-octadecenoyl,2-(9Z)-octadecenoyl-sn-glycerol 3-phosphate → 1-octadec-11-enoyl-sn-glycerol 3-phosphate + Triacylglycerol (18:1(11Z)/18:1(9Z)/18:1(9Z))  (cytosol)
   Genes: CRv4_Au5_s2_g8928_t1

165. Phospholipid: diacylglycerol acyltransferase (18:1(9Z)) (PLDAGAT1819Z18111Z1819Z3)
   1,2-Diacyl-sn-glycerol (1-(9Z)-octadecenoyl,2-(11Z)-octadecenoyl, 18:1(9Z)/18:1(11Z)) + 1-(11Z)-octadecenoyl,2-(9Z)-octadecenoyl-sn-glycerol 3-phosphate → 1-octadec-11-enoyl-sn-glycerol 3-phosphate + Triacylglycerol (18:1(9Z)/18:1(11Z)/18:1(9Z))  (cytosol)
   Genes: CRv4_Au5_s2_g8928_t1

166. Phospholipid: diacylglycerol acyltransferase (18:1(11Z)) (PLDAGAT1819Z1819Z18111Z3)
   1,2-Diacyl-sn-glycerol (1,2-di-(9Z)-octadecenoyl, 18:1(9Z)/18:1(9Z)) + 1-(9Z)-octadecenoyl,2-(11Z)-octadecenoyl-sn-glycerol 3-phosphate → 1-octadec-9-enoyl-sn-glycerol 3-phosphate + Triacylglycerol (18:1(9Z)/18:1(9Z)/18:1(11Z))  (cytosol)
   Genes: CRv4_Au5_s2_g8928_t1

167. Phospholipid: diacylglycerol acyltransferase (18:1(9Z)) (PLDAGAT1819Z1819Z1819Z1)
   1,2-Diacyl-sn-glycerol (1,2-di-(9Z)-octadecenoyl, 18:1(9Z)/18:1(9Z)) + 1-hexadecanoyl,2-(9Z)-octadecenoyl-sn-glycerol 3-phosphate → 1-hexadecanoyl-sn-glycerol 3-phosphate + Triacylglycerol (18:1(9Z)/18:1(9Z)/18:1(9Z))  (cytosol)
   Genes: CRv4_Au5_s2_g8928_t1

168. Phospholipid: diacylglycerol acyltransferase (18:1(9Z)) (PLDAGAT1819Z1819Z1819Z2)
   1,2-Diacyl-sn-glycerol (1,2-di-(9Z)-octadecenoyl, 18:1(9Z)/18:1(9Z)) + 1-octadecanoyl,2-(9Z)-octadecenoyl-sn-glycerol 3-phosphate → 1-octadecanoyl-sn-glycerol 3-phosphate + Triacylglycerol (18:1(9Z)/18:1(9Z)/18:1(9Z))  (cytosol)
   Genes: CRv4_Au5_s2_g8928_t1

169. 1-octadecanoyl-sn-glycerol 3-phosphate O-acyltransferase ((9Z)-C18:1) (CoA substrate) (AGPATCOA1801819Z)
   1-octadecanoyl-sn-glycerol 3-phosphate + (9Z)-octadecenoyl-coa → CoA + 1-octadecanoyl,2-(9Z)-octadecenoyl-sn-glycerol 3-phosphate  (cytosol)
   Genes: CRv4_Au5_s2_g9504_t1

170. Phospholipid: diacylglycerol acyltransferase (18:1(9Z)) (PLDAGAT16018111Z1819Z2)
   1,2-Diacyl-sn-glycerol (1-hexadecanoyl,2-(11Z)-octadecenoyl, 16:0/18:1(11Z)) + 1-octadecanoyl,2-(9Z)-octadecenoyl-sn-glycerol 3-phosphate → 1-octadecanoyl-sn-glycerol 3-phosphate + Triacylglycerol (16:0/18:1(11Z)/18:1(9Z))  (cytosol)
   Genes: CRv4_Au5_s2_g8928_t1

171. Phospholipid: diacylglycerol acyltransferase (18:1(9Z)) (PLDAGAT1601819Z1819Z2)
   1,2-Diacyl-sn-glycerol (1-hexadecanoyl,2-(9Z)-octadecenoyl, 16:0/18:1(9Z)) + 1-octadecanoyl,2-(9Z)-octadecenoyl-sn-glycerol 3-phosphate → 1-octadecanoyl-sn-glycerol 3-phosphate + Triacylglycerol (16:0/18:1(9Z)/18:1(9Z))  (cytosol)
   Genes: CRv4_Au5_s2_g8928_t1

172. Phospholipid: diacylglycerol acyltransferase (18:1(9Z)) (PLDAGAT1801819Z1819Z2)
   1,2-Diacyl-sn-glycerol (1-octadecanoyl,2-(9Z)-octadecenoyl, 18:0/18:1(9Z)) + 1-octadecanoyl,2-(9Z)-octadecenoyl-sn-glycerol 3-phosphate → 1-octadecanoyl-sn-glycerol 3-phosphate + Triacylglycerol (18:0/18:1(9Z)/18:1(9Z))  (cytosol)
   Genes: CRv4_Au5_s2_g8928_t1

173. Phospholipid: diacylglycerol acyltransferase (18:1(9Z)) (PLDAGAT18111Z18111Z1819Z2)
   1,2-Diacyl-sn-glycerol (1,2-di-(11Z)-octadecenoyl, 18:1(11Z)/18:1(11Z)) + 1-octadecanoyl,2-(9Z)-octadecenoyl-sn-glycerol 3-phosphate → 1-octadecanoyl-sn-glycerol 3-phosphate + Triacylglycerol (18:1(11Z)/18:1(11Z)/18:1(9Z))  (cytosol)
   Genes: CRv4_Au5_s2_g8928_t1

174. Phospholipid: diacylglycerol acyltransferase (18:1(9Z)) (PLDAGAT18111Z1819Z1819Z2)
   1,2-Diacyl-sn-glycerol (1-(11Z)-octadecenoyl,2-(9Z)-octadecenoyl, 18:1(11Z)/18:1(9Z)) + 1-octadecanoyl,2-(9Z)-octadecenoyl-sn-glycerol 3-phosphate → 1-octadecanoyl-sn-glycerol 3-phosphate + Triacylglycerol (18:1(11Z)/18:1(9Z)/18:1(9Z))  (cytosol)
   Genes: CRv4_Au5_s2_g8928_t1

175. Phospholipid: diacylglycerol acyltransferase (18:1(9Z)) (PLDAGAT1819Z18111Z1819Z2)
   1,2-Diacyl-sn-glycerol (1-(9Z)-octadecenoyl,2-(11Z)-octadecenoyl, 18:1(9Z)/18:1(11Z)) + 1-octadecanoyl,2-(9Z)-octadecenoyl-sn-glycerol 3-phosphate → 1-octadecanoyl-sn-glycerol 3-phosphate + Triacylglycerol (18:1(9Z)/18:1(11Z)/18:1(9Z))  (cytosol)
   Genes: CRv4_Au5_s2_g8928_t1

176. Phospholipid: diacylglycerol acyltransferase (16:0) (PLDAGAT1819Z1819Z1601)
   1,2-Diacyl-sn-glycerol (1,2-di-(9Z)-octadecenoyl, 18:1(9Z)/18:1(9Z)) + 1-(11Z)-octadecenoyl,2-hexadecanoyl-sn-glycerol 3-phosphate → 1-octadec-11-enoyl-sn-glycerol 3-phosphate + Triacylglycerol (18:1(9Z)/18:1(9Z)/16:0)  (cytosol)
   Genes: CRv4_Au5_s2_g8928_t1

177. Phospholipid: diacylglycerol acyltransferase (16:0) (PLDAGAT1819Z1819Z1602)
   1,2-Diacyl-sn-glycerol (1,2-di-(9Z)-octadecenoyl, 18:1(9Z)/18:1(9Z)) + 1-(9Z)-octadecenoyl,2-hexadecanoyl-sn-glycerol 3-phosphate → 1-octadec-9-enoyl-sn-glycerol 3-phosphate + Triacylglycerol (18:1(9Z)/18:1(9Z)/16:0)  (cytosol)
   Genes: CRv4_Au5_s2_g8928_t1

178. Phosphatidate phosphatase (18:1(9Z)/18:1(11Z)) (PAPA1819Z18111Z)
   H2O + 1-(9Z)-octadecenoyl,2-(11Z)-octadecenoyl-sn-glycerol 3-phosphate → 1,2-Diacyl-sn-glycerol (1-(9Z)-octadecenoyl,2-(11Z)-octadecenoyl, 18:1(9Z)/18:1(11Z)) + Phosphate  (cytosol)

179. 1,2-diacyl-sn-glycerol acylhydrolase (18:1(9Z)/18:1(11Z)) (DAGAH1819Z18111Z)
   1,2-Diacyl-sn-glycerol (1-(9Z)-octadecenoyl,2-(11Z)-octadecenoyl, 18:1(9Z)/18:1(11Z)) + H2O → H+ + 1-monoacylglycerol (18:1(9Z)) + Octadecenoate (n-C18:1)  (cytosol)
   Genes: CRv4_Au5_s1_g1020_t1 or CRv4_Au5_s1_g2116_t1 or CRv4_Au5_s14_g5292_t1 or CRv4_Au5_s14_g5372_t1 or CRv4_Au5_s2_g9351_t1 or CRv4_Au5_s3_g11014_t1 or CRv4_Au5_s5_g12039_t1 or CRv4_Au5_s6_g12901_t1 or CRv4_Au5_s7_g13939_t1 or CRv4_Au5_s27_g10015_t1

180. Phospholipid: diacylglycerol acyltransferase (16:0) (PLDAGAT1819Z18111Z1601)
   1,2-Diacyl-sn-glycerol (1-(9Z)-octadecenoyl,2-(11Z)-octadecenoyl, 18:1(9Z)/18:1(11Z)) + 1-(11Z)-octadecenoyl,2-hexadecanoyl-sn-glycerol 3-phosphate → 1-octadec-11-enoyl-sn-glycerol 3-phosphate + Triacylglycerol (18:1(9Z)/18:1(11Z)/16:0)  (cytosol)
   Genes: CRv4_Au5_s2_g8928_t1

181. Phospholipid: diacylglycerol acyltransferase (16:0) (PLDAGAT1819Z18111Z1602)
   1,2-Diacyl-sn-glycerol (1-(9Z)-octadecenoyl,2-(11Z)-octadecenoyl, 18:1(9Z)/18:1(11Z)) + 1-(9Z)-octadecenoyl,2-hexadecanoyl-sn-glycerol 3-phosphate → 1-octadec-9-enoyl-sn-glycerol 3-phosphate + Triacylglycerol (18:1(9Z)/18:1(11Z)/16:0)  (cytosol)
   Genes: CRv4_Au5_s2_g8928_t1

182. Phospholipid: diacylglycerol acyltransferase (18:1(11Z)) (PLDAGAT1819Z18111Z18111Z1)
   1,2-Diacyl-sn-glycerol (1-(9Z)-octadecenoyl,2-(11Z)-octadecenoyl, 18:1(9Z)/18:1(11Z)) + 1-hexadecanoyl,2-(11Z)-octadecenoyl-sn-glycerol 3-phosphate → 1-hexadecanoyl-sn-glycerol 3-phosphate + Triacylglycerol (18:1(9Z)/18:1(11Z)/18:1(11Z))  (cytosol)
   Genes: CRv4_Au5_s2_g8928_t1

183. Phospholipid: diacylglycerol acyltransferase (18:1(11Z)) (PLDAGAT1819Z18111Z18111Z2)
   1,2-Diacyl-sn-glycerol (1-(9Z)-octadecenoyl,2-(11Z)-octadecenoyl, 18:1(9Z)/18:1(11Z)) + 1-(11Z)-octadecenoyl,2-(11Z)-octadecenoyl-sn-glycerol 3-phosphate → 1-octadec-11-enoyl-sn-glycerol 3-phosphate + Triacylglycerol (18:1(9Z)/18:1(11Z)/18:1(11Z))  (cytosol)
   Genes: CRv4_Au5_s2_g8928_t1

184. Phospholipid: diacylglycerol acyltransferase (18:1(11Z)) (PLDAGAT1819Z18111Z18111Z3)
   1,2-Diacyl-sn-glycerol (1-(9Z)-octadecenoyl,2-(11Z)-octadecenoyl, 18:1(9Z)/18:1(11Z)) + 1-(9Z)-octadecenoyl,2-(11Z)-octadecenoyl-sn-glycerol 3-phosphate → 1-octadec-9-enoyl-sn-glycerol 3-phosphate + Triacylglycerol (18:1(9Z)/18:1(11Z)/18:1(11Z))  (cytosol)
   Genes: CRv4_Au5_s2_g8928_t1

185. Phospholipid: diacylglycerol acyltransferase (18:1(9Z)) (PLDAGAT1819Z18111Z1819Z1)
   1,2-Diacyl-sn-glycerol (1-(9Z)-octadecenoyl,2-(11Z)-octadecenoyl, 18:1(9Z)/18:1(11Z)) + 1-hexadecanoyl,2-(9Z)-octadecenoyl-sn-glycerol 3-phosphate → 1-hexadecanoyl-sn-glycerol 3-phosphate + Triacylglycerol (18:1(9Z)/18:1(11Z)/18:1(9Z))  (cytosol)
   Genes: CRv4_Au5_s2_g8928_t1

186. Phospholipid: diacylglycerol acyltransferase (18:1(11Z)) (PLDAGAT1801819Z18111Z3)
   1,2-Diacyl-sn-glycerol (1-octadecanoyl,2-(9Z)-octadecenoyl, 18:0/18:1(9Z)) + 1-(9Z)-octadecenoyl,2-(11Z)-octadecenoyl-sn-glycerol 3-phosphate → 1-octadec-9-enoyl-sn-glycerol 3-phosphate + Triacylglycerol (18:0/18:1(9Z)/18:1(11Z))  (cytosol)
   Genes: CRv4_Au5_s2_g8928_t1

187. Phospholipid: diacylglycerol acyltransferase (18:1(11Z)) (PLDAGAT18111Z18111Z18111Z3)
   1,2-Diacyl-sn-glycerol (1,2-di-(11Z)-octadecenoyl, 18:1(11Z)/18:1(11Z)) + 1-(9Z)-octadecenoyl,2-(11Z)-octadecenoyl-sn-glycerol 3-phosphate → 1-octadec-9-enoyl-sn-glycerol 3-phosphate + Triacylglycerol (18:1(11Z)/18:1(11Z)/18:1(11Z))  (cytosol)
   Genes: CRv4_Au5_s2_g8928_t1

188. Phospholipid: diacylglycerol acyltransferase (18:1(11Z)) (PLDAGAT18111Z1819Z18111Z3)
   1,2-Diacyl-sn-glycerol (1-(11Z)-octadecenoyl,2-(9Z)-octadecenoyl, 18:1(11Z)/18:1(9Z)) + 1-(9Z)-octadecenoyl,2-(11Z)-octadecenoyl-sn-glycerol 3-phosphate → 1-octadec-9-enoyl-sn-glycerol 3-phosphate + Triacylglycerol (18:1(11Z)/18:1(9Z)/18:1(11Z))  (cytosol)
   Genes: CRv4_Au5_s2_g8928_t1

189. Phospholipid: diacylglycerol acyltransferase (16:0) (PLDAGAT1601819Z1602)
   1,2-Diacyl-sn-glycerol (1-hexadecanoyl,2-(9Z)-octadecenoyl, 16:0/18:1(9Z)) + 1-(9Z)-octadecenoyl,2-hexadecanoyl-sn-glycerol 3-phosphate → 1-octadec-9-enoyl-sn-glycerol 3-phosphate + Triacylglycerol (16:0/18:1(9Z)/16:0)  (cytosol)
   Genes: CRv4_Au5_s2_g8928_t1